Avermectin A2b aglycone (cpd08753) in ModelSEED biochemistry

formula C34H50O9, charge 0, mass 602.0; SMILES CO[C@@H]1C(C)=C[C@H]2C(=O)O[C@H]3C[C@@H](C/C=C(\C)[C@@H](O)[C@@H](C)/C=C/C=C4\CO[C@H]1[C@@]42O)O[C@]1(C3)C[C@H](O)[C@H](C)[C@@H](C(C)C)O1; InChIKey COVVXXPWZYVADP-JVRRXQMPSA-N

KEGG C11956

Formed in:
- S-Adenosyl-L-methionine + Avermectin B2b aglycone <=> S-Adenosyl-homocysteine + H+ + Avermectin A2b aglycone (rxn04339, EC 2.1.1.-)
Consumed in:
- dTDP-L-oleandrose + Avermectin A2b aglycone <=> H+ + dTDP + Avermectin A2b monosaccharide (rxn04355, EC 2.4.1.-)